Trichloroethanol
KEGG compound C07490
Also called: 2,2,2-Trichloroethanol

Properties
Formula: C2H3Cl3O
Exact mass: 147.9249
Mol weight: 149.40

Reactions
Chloral hydrate + NADH + H+ <=> Trichloroethanol + NAD+ + H2O (R07105, EC 1.1.1.1)
Trichloroethanol + UDP-glucuronate <=> Trichloroethanol glucuronide + UDP (R07106, EC 2.4.1.17)
Trichloroethanol + 2 NADPH + 2 Oxygen + 2 H+ <=> Trichloroacetate + 2 NADP+ + 3 H2O (R07107, EC 1.14.14.-)
1,1,1-Trichloroethane + NADH + H+ + Oxygen <=> Trichloroethanol + NAD+ + H2O (R09148, EC 1.14.13.25)
Trichloroethanol <=> Chloral (R09149, EC 1.1.-.-)

Pathways
Chloroalkane and chloroalkene degradation (map00625)
Metabolism of xenobiotics by cytochrome P450 (map00980)
Microbial metabolism in diverse environments (map01120)
Hypnotics (map07032)

Cross-references
CAS: 115-20-8
PubChem: 9693
ChEBI: 28094
PDB-CCD: 8FH[PDBj]
J-GLOBAL: J2.895I
